ModelSEED model template for microbial. Each reaction is followed by the functional roles that bring it into a model.

Campesterol <=> Campest-4-en-3beta-ol (rxn07271; gapfilling)
NAD + Campest-4-en-3beta-ol <=> NADH + H+ + Campest-4-en-3-one (rxn07272; gapfilling)
NADPH + H+ + Campest-4-en-3-one <=> NADP + 5alpha-Campestan-3-one (rxn07273; conditional)
NADPH + O2 + H+ + 5alpha-Campestan-3-one <=> H2O + NADP + 22alpha-Hydroxy-5alpha-campestan-3-one (rxn07286; conditional)
NADPH + O2 + H+ + 22alpha-Hydroxy-5alpha-campestan-3-one => H2O + NADP + 3-Dehydro-6-deoxoteasterone (rxn21400; gapfilling)
O2 + 3-Dehydro-6-deoxoteasterone <=> H2O + 3-Dehydroteasterone (rxn07289; gapfilling)
NADPH + O2 + H+ + 6-Oxocampestanol <=> H2O + NADP + Cathasterone (rxn07274; conditional)
NADPH + O2 + H+ + Campesterol <=> H2O + NADP + 22alpha-Hydroxy-campesterol (rxn07278; conditional)
NADPH + O2 + H+ + Campestanol <=> H2O + NADP + 6-Deoxocathasterone (rxn07287; conditional)
O2 + 6-Deoxoteasterone <=> H2O + Teasterone (rxn07288; gapfilling)
O2 + 6-Deoxotyphasterol <=> H2O + Typhasterol (rxn07290; gapfilling)
2 H+ + 5alpha-Campestan-3-one <=> Campestanol (rxn07298; gapfilling)
3-epi-6-Deoxocathasterone => 2 H+ + 22alpha-Hydroxy-5alpha-campestan-3-one (rxn15702; gapfilling)
NADPH + H+ + 22alpha-Hydroxy-campest-4-en-3-one <=> NADP + 22alpha-Hydroxy-5alpha-campestan-3-one (rxn07280; conditional)
NADPH + O2 + H+ + Campest-4-en-3-one <=> H2O + NADP + 22alpha-Hydroxy-campest-4-en-3-one (rxn07285; conditional)
NADPH + O2 + H+ + 22alpha-Hydroxy-campest-4-en-3-one => H2O + NADP + (22R,23R)-22,23-Dihydroxy-campest-4-en-3-one (rxn15701; gapfilling)
2 H+ + (22R,23R)-22,23-Dihydroxy-campest-4-en-3-one <=> 3-Dehydro-6-deoxoteasterone (rxn15704; gapfilling)

The pathway above is Brassinosteroid biosynthesis.